# Cusparine
KEGG compound C10655

## Properties
* Formula: C19H17NO3
* Exact mass: 307.1208
* Mol weight: 307.34

## Classification
* Phytochemical compounds > Alkaloids > Alkaloids derived from tryptophan and anthranilic acid > Quinoline alkaloids

## Cross-references
* CAS: 529-92-0
* PubChem: 12838
* ChEBI: 3964
* KNApSAcK: C00002148
* J-GLOBAL: J6.693A
